Type: synthetic organic

Targets:
5-HT2C receptor [HTR2C] (antagonist; pKi 6.6; human; PMID 24878269)
5-HT6 receptor [HTR6] (antagonist, selective; pKi 9.1; human; PMID 24878269)

Ligand: idalopirdine